Organism: Homo sapiens

Regulation collected from pathway and interaction resources:
- AR (Androgen receptor) regulates transcription of [this gene product] [HTRIdb; PMID 20610535]
- Binding partners, no direction known: CCDC85B [HPRD, InnateDB, SPIKE; PMID 16189514]; DSP [DIP, HPRD; PMID 7525601]; GOLGA2 [HINT, IntAct; PMID 25910212, 26871637, 25416956, 31515488]; HGS [HINT, IntAct; PMID 26871637, 25416956]; KIFC3 [HINT, HuRI; PMID 25910212]; KRT13 [HINT, HuRI, IntAct; PMID 25910212, 31515488, 32296183]; KRT15 [HINT, HPRD, HuRI, IntAct, SPIKE; PMID 25910212, 26871637, 16189514, 25416956, 31515488, 32296183]; KRT17 [HPRD, SPIKE; PMID 16189514]; KRT31 [HINT, HuRI, IntAct; PMID 25910212, 25416956, 32296183]; KRT38 [HINT, HuRI, IntAct; PMID 25910212, 25416956, 29892012, 31515488, 32296183]; KRT40 [HINT, HuRI, IntAct; PMID 25910212, 26871637, 25416956, 32296183]; TCHP [HINT, HPRD; PMID 15731013, 15731017]; TFIP11 [HINT, IntAct; PMID 25910212, 25416956, 31515488]; TRIM23 [HINT, InnateDB, IntAct; PMID 25910212, 25416956]; TRIM54 [HINT, HuRI, IntAct; PMID 25910212, 25416956, 31515488, 32296183]

Intercellular roles and location: ecm, intracellular
NetPath pathways: Epidermal growth factor receptor (EGFR)

Target: KRT6A
Identifier: P02538
Protein name: Keratin, type II cytoskeletal 6A